Biochemical Hazards during Three Phases of Assisted Reproductive Technology: Repercussions Associated with Epigenesis and Imprinting
Biochemical Hazards during Three Phases of Assisted Reproductive Technology: Repercussions Associated with Epigenesis and Imprinting. Yves Menezo, et al. Int J Mol Sci. 2022 Aug;23(16):8916. PMC9408922, F1

Folates and One-Carbon Cycles. There are 2 slow steps driven by DHFR, dihydrofolate reductase, allowing the entry of folic acid (FA) into the folate cycle. FA binds preferentially to folate receptor alpha (Folα) and is then internalized. Then, the MTHFR SNPs (methylene tetrahydrofolate reductase single-nucleotide polymorphisms) can alter the capacity to generate MTHF (MethylTetraHydrofolate), the only active compound interacting with the Methionine Synthase (MS), to regenerate Methionine from Homocysteine (Hcy). 5 MTHF is preferentially transported into the cells via the transporter SLC19A1 (reduced folates transporter, Solute carrier). Homocysteine can be recycled in 2 steps to form cystathionine, then cysteine: this pathway is not expressed in the early preimplantation embryo and is weak/absent in placenta. Another pathway using betaine allows the regeneration of homocysteine to methionine and forms dimethylglycine. This pathway BHMT (Betaine Homocysteine Transferase: BHMT; DMG: Dimethyl Glycine) is also poorly active in the early embryo and placenta. S-Adenosyl Methionine (SAM) releases a methyl group on the target molecules and forms S-adenosyl homocysteine. Exclamation mark symbols indicate two crucial steps that regulate entry of FA into the folates cycle and its activity.

Automatic matches of the figure's words to Homo sapiens gene names (unchecked): SLC19A1, CBS, MTHFR, DHFR
Automatic matches of the figure's words to Mus musculus gene names (unchecked): fa, Slc19a1, Cbs, Mthfr, thf, Dhfr
